RBP3 (Homo sapiens): relations recorded in HumanCyc
These relations were computed from reaction records, so a cited paper may support only one of the underlying steps.

RBP3 catalyses a step that follows the step catalysed by RDH12 [PMID 2303470, 3170584, 6427217, 10753906, 12226107, 15865448 and 1 more].